Organism: Homo sapiens
Source: CORUM
Cell line: human tissue, HEK293 cells, HeLa cells
Purification: far western blotting; western blot; ha tag
Reference: PMID 15381706

Subunits (3):
- GUCY1B1 (guanylate cyclase 1 soluble subunit beta 1): Guanylate cyclase soluble subunit beta-1
- GUCY1A1 (guanylate cyclase 1 soluble subunit alpha 1): Guanylate cyclase soluble subunit alpha-1
- AGAP1 (ArfGAP with GTPase domain, ankyrin repeat and PH domain 1): Arf-GAP with GTPase, ANK repeat and PH domain-containing protein 1

Complex: AGAP1-GUCY1A1-GUCY1B1 complex
AGAP1 associates with both the alpha1 and beta1 subunits of sGC. This complex formation between these proteins is modulated by tyrosine phosphorylation. It is proposed that AGAP1, by binding to sGC, may help regulate the intracellular distribution of sGC and thus the local delivery of cGMP in mammalian cells (PMID: 15381706).
Synonyms: GGAP1-GUCY1A3-GUCY1B3 complex
Functions: guanylate cyclase activity; cytosol; cGMP biosynthetic process; nitric oxide-cGMP-mediated signaling; GTP metabolic process; response to nitric oxide
Drugs: Soluble guanylate cyclase (sGC), catalyzing the conversion of GTP to cGMP, is the primary receptor for and activated by the ligand nitric oxide (NO) in mammalians (PMID: 31514202; 31566566). NO (nitric oxide) binds to sGC, which is a heterodimeric enzyme consisting of an alpha and beta subunit carrying an N-heme-NO binding domain. The major isoforms are sGCalpha1beta1 and sGCalpha2beta1 encoded by GUCY1A1, GUCY1B1, and GUCY1A2, respectively. NO-dependent sGC stimulation triggers formation of cGMP, which is the cellular second messenger. sGC is therefore a key signal transducer of NO-mediated organ effects (PMID: 37023747). The expression of human alpha/beta heterodimeric sGC is stimulated by the nitrovasodilator sodium nitroprusside (PMID: 9742212). Activation of sGC by treatment with bradykinin or sodium nitroprusside (SNP) is impaired in MCF-7 and MDA-MB-231 breast cancer cells as compared to normal breast epithelial 184A1 cells (PMID: 25928539).
